Candidate Homo sapiens genes, from OCR of the figure and alias matching: NLRP3, TLR4, MYD88, GSDMD

Caption: Schematic representation of inflammatory pathways during myocardial ischemia/reperfusion injury (MIRI). Damage-associated molecular patterns (DAMPs) and pathogen-associated molecular patterns (PAMPs) activate Toll-like receptor 4 (TLR4), which recruits the adaptor protein Myeloid differentiation primary response 88 (MyD88), and activates Nuclear Factor kappa B (NF-κB). NF-κB promotes the transcription of pro-inflammatory cytokines, including pro-IL-1β and pro-IL-18. Cellular stress and increased reactive oxygen species (ROS) contribute to the activation of the NOD-like receptor family pyrin domain containing 3 (NLRP3) inflammasome. NLRP3 cleaves pro-caspase-1 into active caspase-1. Caspase-1 then processes pro-IL-1β and pro-IL-18 into the active forms. Caspase-1 also cleaves Gasdermin D (GSDMD), releasing its N-terminal fragment (GSDMD-N), which forms pores in the plasma membrane, leading to cell swelling, membrane rupture, and pyroptosis
Paper: Myocardial Ischemia/Reperfusion Injury: Molecular Insights, Forensic Perspectives, and Therapeutic Horizons. Maria Sofia Fede, et al. Cells. 2025 Oct;14(19). PMC12523495, F3
Pathway figure: Inflammatory pathways during myocardial ischemia/reperfusion injury (MIRI)
